L-proline biosynthesis in Escherichia coli O6:K15:H31 (strain 536 / UPEC)

Class: Amino-acid biosynthesis

Sub-pathway: L-glutamate 5-semialdehyde from L-glutamate
Step 1 of 2: Glutamate 5-kinase, gene proB (ECP_0271), UniProt Q0TL74, EC 2.7.2.11
  L-glutamate + ATP = L-glutamyl 5-phosphate + ADP [RHEA:14877]
  Location: Cytoplasm
  Evidence for the pathway: by sequence model
Step 2 of 2: Gamma-glutamyl phosphate reductase, gene proA (ECP_0272), UniProt Q0TL73, EC 1.2.1.41
  L-glutamate 5-semialdehyde + phosphate + NADP(+) = L-glutamyl 5-phosphate + NADPH + H(+) [RHEA:19541]
  Location: Cytoplasm
  Function: Catalyzes the NADPH-dependent reduction of L-glutamate 5-phosphate into L-glutamate 5-semialdehyde and phosphate. The product spontaneously undergoes cyclization to form 1-pyrroline-5-carboxylate.
  Evidence for the pathway: by sequence model
